A lipid-related gene of Danio rerio (LIPID MAPS Proteome Database).

GO process: sphingolipid metabolic process (IEA)
GO component: lysosome (IEA)
Domains: Saposin; Saposin B; Saposin type A; Saposin, chordata; Saposin-like; Saposin-like type B, 1; Saposin-like type B, 2

Together, these records describe psap, prosaposin (Danio rerio).